calm1a (ZFIN:ZDB-GENE-030131-8308)
GO-CAM causal activity model. Organism: Danio rerio.

Annotated activities:
- calm1a acts causally upstream of or within midbrain-hindbrain boundary morphogenesis [mutant phenotype: PMID 28148652]